bis(cysteinato)zincate(lI)
Homo sapiens, Comparative Toxicogenomics Database, MeSH C583563

Bis(cysteinato)zincate(lI) results in increased expression of mRNA:
- MT2A (PMID 23085594)
